Organism: Methanococcus maripaludis (strain C5 / ATCC BAA-1333)

Member: Probable GTP 3',8-cyclase, gene moaA (MmarC5_1036), UniProt A4FYQ8, EC 4.1.99.22
  GTP + AH2 + S-adenosyl-L-methionine = (8S)-3',8-cyclo-7,8-dihydroguanosine 5'-triphosphate + 5'-deoxyadenosine + L-methionine + A + H(+) [RHEA:49576]
  Cofactors: [4Fe-4S] cluster
  Evidence for the pathway: by sequence model

Pathway: molybdopterin biosynthesis (cofactor biosynthesis) in Methanococcus maripaludis (strain C5 / ATCC BAA-1333).
